NorR regulon
Pseudomonas putida KT2440, RegPrecise 3

Biological process: Nitrosative stress response
Effector: Nitric oxide
Regulator family: Fis
Regulator locus tag: PP0807
Regulog: NorR - Pseudomonadaceae
Regulator type: Transcription factor
Regulation mode: activator (repressor)
Size: 3 genes in 3 operons
Method: comparative genomics reconstruction; positions are relative to the first gene's start codon

Regulated operons:
Operon hmp
  Sites: TGTAGTCATATGGACTCCT at -164 (score 5.3); ATGGGTCGATATGACTATA at -145 (score 4.5)
  hmp (PP0808): Flavohemoprotein (Hemoglobin-like protein) (Flavohemoglobin) (Nitric oxide dioxygenase) (EC 1.14.12.17)
Operon norR
  Sites: TATAGTCATATCGACCCAT at -29 (score 4.5); AGGAGTCCATATGACTACA at -10 (score 5.3)
  norR (PP0807): anaerobic nitric oxide reductase transcription regulator, Fis family
Operon nnrS
  Site: GCCAGTCTGAATGACCGCA at -140 (score 4.2)
  nnrS (PP2840): NnrS protein involved in response to NO
